7KC promotes vascular calcification via Pi-mediated apoptosis and disruption of autophagy-lysosomal pathway (ALP) in smooth muscle cells (SMCs)
7-Ketocholesterol in disease and aging. Amelia Anderson, et al. Redox Biol. 2020 Jan;29:101380. PMC6926354, F3
